Automatic matches of the figure's words to Homo sapiens gene names (unchecked): EGFR, APP, STAT3, PIK3CA, MAPK3, MAPK1, JUN, SRC, PLN, TNF
Automatic matches of the figure's words to Mus musculus gene names (unchecked): Egfr, App, Stat3, Pik3ca, Mapk3, Mapk1, Jun, Src, gs, Gs, Pln, Tnf

Caption: (A) DHI-key compound-key target-pathway network. The blue diamond represents DHI; Cyan V-type represents the key compound; the light blue circle represents the key target; the purple hexagon represents the pathways enriched by key targets; the red hexagon represents the calcium signaling pathway. (B) Schematic diagram of the calcium signaling pathway (hsa04020).
Paper: Revealing Calcium Signaling Pathway as Novel Mechanism of Danhong Injection for Treating Acute Myocardial Infarction by Systems Pharmacology and Experiment Validation. Siyu Guo, et al. Front Pharmacol. 2022;13:839936. PMC8905633, F7
Pathway figure: Revealing Calcium Signaling Pathway as Novel Mechanism of Danhong Injection for Treating Acute Myocardial Infarction by Systems Pharmacology and Experiment Validation
